# demethylmenaquinone methyltransferase / 2-methoxy-6-polyprenyl-1,4-benzoquinol methylase
KEGG ortholog K03183
Symbol: ubiE
EC: 2.1.1.163, 2.1.1.201

[Reactions catalysed]
Demethylmenaquinol + S-Adenosyl-L-methionine <=> Menaquinol + S-Adenosyl-L-homocysteine (R09736)
S-Adenosyl-L-methionine + 2-Methoxy-6-all-trans-polyprenyl-1,4-benzoquinol <=> S-Adenosyl-L-homocysteine + 5-Methoxy-2-methyl-3-(all-trans-polyprenyl)benzene-1,4-diol (R09737)
2-Polyprenyl-6-methoxy-1,4-benzoquinone + S-Adenosyl-L-methionine <=> 2-Polyprenyl-3-methyl-6-methoxy-1,4-benzoquinone + S-Adenosyl-L-homocysteine (R08774)
2-Octaprenyl-6-methoxy-1,4-benzoquinone + S-Adenosyl-L-methionine <=> 2-Octaprenyl-3-methyl-6-methoxy-1,4-benzoquinone + S-Adenosyl-L-homocysteine (R04990)
2-Demethylmenaquinone + S-Adenosyl-L-methionine <=> Menaquinone + S-Adenosyl-L-homocysteine (R04993)
2-Phytyl-1,4-naphthoquinone + S-Adenosyl-L-methionine <=> Phylloquinone + S-Adenosyl-L-homocysteine (R06859)

[Pathways]
Ubiquinone and other terpenoid-quinone biosynthesis (map00130)
Metabolic pathways (map01100)
Biosynthesis of secondary metabolites (map01110)
Biosynthesis of cofactors (map01240)

[Modules]
Menaquinone biosynthesis, chorismate (+ polyprenyl-PP) => menaquinol (M00116)
Ubiquinone biosynthesis, prokaryotes, chorismate (+ polyprenyl-PP) => ubiquinol (M00117)
Ubiquinone biosynthesis, O2-independent, prokaryotes, chorismate (+ polyprenyl-PP) => ubiquinol (M00989)

[Functional classification]
Enzymes > 2. Transferases > 2.1  Transferring one-carbon groups > 2.1.1  Methyltransferases > 2.1.1.163  demethylmenaquinone methyltransferase
Enzymes > 2. Transferases > 2.1  Transferring one-carbon groups > 2.1.1  Methyltransferases > 2.1.1.201  2-methoxy-6-polyprenyl-1,4-benzoquinol methylase

[Genes in model organisms]
Escherichia coli K-12 MG1655: ubiE
Bacillus subtilis subsp. subtilis 168: ubiE
Mycobacterium tuberculosis H37Rv: menH
Pseudomonas aeruginosa PAO1: ubiE

[Cross-references]
COG: COG2226
GO: 0043770 0008425

[References]
Lee PT et al. A C-methyltransferase involved in both ubiquinone and menaquinone biosynthesis: isolation and identification of the Escherichia coli ubiE gene. J Bacteriol 179:1748-54 (1997) PMID:9045837
